RHEA:82611: 4,6-dihydroxy-2-(hydroxymethyl)-3,5-dimethylbenzoate + H(+) = 5,7-dihydroxy-4,6-dimethylphthalide + H2O

Left side:
- 4,6-dihydroxy-2-(hydroxymethyl)-3,5-dimethylbenzoate [4,6-dihydroxy-2-(hydroxymethyl)-3,5-dimethylbenzoate(1−)]: CHEBI:232429; formula C10H11O5, charge -1; SMILES Cc1c(O)c(C)c(CO)c(C(=O)[O-])c1O
- H(+) [hydron]: CHEBI:15378; formula H, charge 1; SMILES [H+]
Right side:
- 5,7-dihydroxy-4,6-dimethylphthalide: CHEBI:232027; formula C10H10O4, charge 0; SMILES Cc1c(O)c(C)c2c(c1O)C(=O)OC2
- H2O [water]: CHEBI:15377; formula H2O, charge 0; SMILES O
Reaction SMILES (left to right): CC1=C(O)C(C)=C(CO)C(C(=O)[O-])=C1O.[H+]>>CC1=C(O)C(C)=C2COC(=O)C2=C1O.[H]O[H]
Status: approved, chemically balanced.
Cross-references: MetaCyc RXN-16074

Literature: PMID:25216349
